Data on one enzyme class from the literature (BRENDA) (part 4 of 7)

Function (continued):
- evolution (the enzyme belongs to the KDM4/JmjC demethylase histone demethylase family. The selectivity of KDM4 enzymes is determined by multiple interactions within the catalytic domain but outside the active site. All KDM4 subfamily members have highly conserved residues lining the methylammonium-binding pocket. The exceptions are Ser288A/Ser-289B/Ser290C and Thr289A/Thr290B/Thr291C in KDM4A, B, and C, which are substituted by Ala287D/Ala289E/Ala286F and Ile288D/Ile290E/Ile287F in KDM4D-F, respectively. Evolutionary analysis of the KDM4 demethylase subfamily); Homo sapiens [Hillringhaus 2011b]
- evolution (the enzyme belongs to the KDM4/JmjC demethylase histone demethylase family. The selectivity of KDM4 enzymes is determined by multiple interactions within the catalytic domain but outside the active site. Evolutionary analysis of the KDM4 demethylase subfamily); Homo sapiens [Hillringhaus 2011b]
- evolution (the enzyme belongs to the KDM4/JmjC demethylase histone demethylase family. The selectivity of KDM4 enzymes is determined by multiple interactions within the catalytic domain but outside the active site. Evolutionary analysis of the KDM4 demethylase subfamily, a KDM4D type activity is important in eutherian biology); Homo sapiens [Hillringhaus 2011b]
- evolution (the enzyme belongs to the family of KDM4A-D histone demethylases); Homo sapiens [Ipenberg 2013]
- evolution (the enzyme encoded by gene AN1060 (designated as kdmA) is a member of the mammalian KDM4 family of proteins (also known as JHDM3/JMJD2 in mammals)); Aspergillus nidulans [Gacek-Matthews 2015]
- evolution (the human KDM4 family consists of four members, KDM4A-D (also known as JMJD2A-D). These enzymes specifically catalyze the demethylation of H3K9me3/me2, H3K36me2/me3 and H1.4K26me2/me3 in a Fe2+ and 2-oxoglutarate-dependent manner. Besides the catalytic JmjC domain, KDM4 demethylases contain the JmjN domain, which is also required for the demethylase activity. In addition, all KDM4 members, except the shortest KDM4D protein, contain two Plant homeodomain (PHD) and two Tudor domains. Gene KDM4D is Y chromosome-encoded and a truncated enzyme variant compared to KDM4A-C); Homo sapiens [Kupershmit 2014]
- malfunction (JMJD2B knockdown using siRNA in 3T3-L1 preadipocytes represses the expression of PPARgamma and C/EBPalpha, resulting in inhibition of adipogenesis. This is accompanied by increased enrichment of H3K9me3/me2 on the promoter of PPARgamma and C/EBPalpha. In contrast, overexpression of JMJD2B increases the expression of PPARgamma and C/EBPalpha, which is accompanied by decreased enrichment of H3K9me3/me2 on the promoter and activated adipogenesis); Homo sapiens [Jang 2017]
- malfunction (Jmjd2c depletion leads to embryonic stem cell differentiation, which is accompanied by a reduction in the expression of embryonic stem cell-specific genes and an induction of lineage marker genes. The level of H3K36Me3 is not significantly affected by Jmjd2c depletion. Knockdown of Jmjd1a does not appreciably affect Jmjd2c and vice versa); Mus musculus [Loh 2007]
- malfunction (Jmjd2c is dispensable for embryonic stem cell maintenance and embryogenesis, while combined deficiency for specifically Jmjd2a and Jmjd2c leads to early embryonic lethality and impaired embryonic stem cell (ESC) self-renewal, with spontaneous differentiation towards primitive endoderm under permissive culture conditions, phenotype, overview. Only specific genomic elements are affected upon loss of Jmjd2 function. Loss of Jmjd2a and Jmjd2c has a drastic effect on ESC proliferation); Mus musculus [Pedersen 2016]
- malfunction (KDM4A/JMJD2A overexpression leads to localized copy gain of 1q12, 1q21, and Xq13.1 without global chromosome instability, KDM4A-amplified tumors have increased copy gains for these same regions. 1q12h copy gain occurs within a single cell cycle, requires S phase, and is not stable but is regenerated each cell division. Sites with increased copy number are rereplicated and have increased KDM4A, MCM, and DNA polymerase occupancy. Suv39h1/KMT1A or HP1g overexpression suppresses the copy gain, whereas H3K9/K36 methylation interference promotes gain. Overexpression of a chromatin modifier results in site-specific copy gains); Homo sapiens [Black 2013]
- malfunction (Kdm3b knockout mice show restricted postnatal growth and female infertility. Kdm3b ablation decreases IGFBP-3 expressed in the kidney by 53% and significantly reduces IGFBP-3 in the blood, which causes an accelerated degradation of IGF-1 and a 36% decrease in circulating IGF-1 concentration. Kdm3b is highly expressed in the female reproductive organs including ovary, oviduct and uterus. Knockout of Kdm3b in female mice causes irregular estrous cycles, decreases 45% of the ovulation capability and 47% of the fertilization rate, and reduces 44% of the uterine decidual response, which are accompanied with a more than 50% decrease in the circulating levels of the 17beta-estradiol. These female reproductive phenotypes are associated with significantly increased levels of H3K9me1/2/3 in the ovary and uterus. Kdm3bKO mice exhibit restricted somatic growth, low levels of circulating IGF-1 and IGFBP-3 and fast degradation of IGF-1. Female Kdm3bKO mice exhibit a severely impaired reproductive function. Knockout of Kdm3b in female mice prolonges their estrous cycles and reduces their ovulation capacity and fertilization efficiency. Phenotype, overview); Mus musculus [Liu 2015]
- malfunction (Kdm4d-null mice are viable and fertile and do not show any obvious phenotype. But H3K9me3 accumulates significantly in Kdm4d-null round spermatids, and the distribution of methylated H3K9 in germ cells is dramatically changed. Nevertheless, the progression of spermatogenesis and the number of spermatozoa are normal, likely secondary to the earlier nuclear localization of another H3K9 tridemethylase, KDM4B, in Kdm4d-null elongating spermatids); Mus musculus [Iwamori 2011]
- malfunction (Pim1 knockdown and P21(WAF1/Cip1) overexpression fully abrogates the oncogenic function of JMJD2A. A 39KD JMJD2A transcript, JMJD2ADELTA, is significantly increased in JMJD2A or miR372 overexpressing Hep3B cell line); Homo sapiens [An 2017]
- malfunction (attenuation of Jmjd2b by si RNA, increases expression of Jmjd3, the H3K27me3 demethylase, and of Ccl2, overview. Jmjd2b attenuation inhibits the gene expression of p65, inducible nitric oxide synthase, B cell lymphoma 2, and transforming growth factor beta in Jmjd2b-knockdown NE-4C cells. In NE-4C cells, Jmjd2b attenuation alters the expression of different genes including Notch1, Notch2, Efna5, Cyr61, Efnb2, Tgf-b2, Nodal, Nrp2, Cntfr, Plxnc1, Hivep2, Lef1, Gabrb2, Sema3e, Meis1, and Itgb8, which all experiencing downregulation of more than 2fold); Mus musculus [Das 2013]
- malfunction (depletion of JMJD2B impairs the estrogen-induced G1/S transition of the cell cycle in vitro and inhibits breast tumorigenesis in vivo. Cells with loss of function of JMJD2B display a substantial retention of H3K9me3 in the TFF1 and EBAG9 promoters upon estrogen receptor alpha activation, although the total histone H3 levels and H3K9me3 status on other gene promoters are not affected. H3K4 hypermethylation and H3K9 hypomethylation are prevalent histone marks that are associated with transcriptional activation); Homo sapiens [Shi 2011]
- malfunction (disruption of Dmel\Kdm4A results in a reduction of the male life span and a male-specific wing extension/twitching phenotype that occurs in response to other males and is reminiscent of an inter-male courtship phenotype involving the courtship song, phenotypes overview. Certain genes associated with each of these phenotypes are significantly downregulated in response to Dmel\Kdm4A loss, most notably the longevity associated Hsp22 gene and the male sex-determination fruitless gene); Drosophila melanogaster [Lorbeck 2009]
- malfunction (dysregulated expression of KDM4A-D family promotes chromosomal instabilities); Homo sapiens [Kupershmit 2014]
- malfunction (dysregulated expression of KDM4A-D family promotes chromosomal instabilities. Dysregulation of KDM4C expression promotes mitotic chromosome missegregation. KDM4B-C members are overexpressed in several types of human cancer and its depletion impairs cancer cell proliferation); Homo sapiens [Kupershmit 2014]
- malfunction (dysregulated expression of KDM4A-D family promotes chromosomal instabilities. KDM4B-C members are overexpressed in several types of human cancer and its depletion impairs cancer cell proliferation); Homo sapiens [Kupershmit 2014]
- malfunction (enzyme Gasc1 hypomorphic mutant mice exhibit abnormal behaviors including hyperactivity, persistence and many types of learning and memory deficits and abnormal synaptic functions such as prolonged long-term potentiation. Reduced expression of enzyme Gasc1 induces an increase in the number of glial fibrillary acidic protein-positive astrocytes from postnatal day 30 to months 2-3); Mus musculus [Sudo 2016]
- malfunction (enzyme depletion suppresses tumor formation); Homo sapiens [Ipenberg 2013]
- malfunction (enzyme downregulation inhibits cell proliferation in wild type and even more so in p53-deficient HCT-116 colon cancer cells. Enzyme depletion also induces more strongly apoptosis in p53-deficient compared to wild-type HCT-116 cells); Homo sapiens [Kim 2012]
- malfunction (enzyme loss leads to globally elevated levels of the heterochromatin marker [histone H3]-N6,N6-dimethyl-L-lysine9/[histone H3]-N6,N6,N6-trimethyl-L-lysine9 and impedes transcriptional activation of ecdysone response genes, resulting in developmental arrest.); Drosophila melanogaster [Tsurumi 2013]
- malfunction (knocking down JMJD2B expression by siRNA in gastric and other cancer cells inhibits cell proliferation and/or induces apoptosis and elevates the expression of p53 and p21CIP1 proteins, mechanism of JMJD2B inhibition, overview. The enhanced p53 expression results from activation of the DNA damage response pathway); Homo sapiens [Li 2011]
- malfunction (lack of either Jmjd2a or Jmjd2b is compatible with embryonic stem cell self-renewal and embryonic development. Only specific genomic elements are affected upon loss of Jmjd2 function); Mus musculus [Pedersen 2016]
- malfunction (lack of either Jmjd2a or Jmjd2b is compatible with embryonic stem cell self-renewal and embryonic development. While individual Jmjd2 family members are dispensable for embryonic stem cell maintenance and embryogenesis, combined deficiency for specifically Jmjd2a and Jmjd2c leads to early embryonic lethality and impaired embryonic stem cell (ESC) self-renewal, with spontaneous differentiation towards primitive endoderm under permissive culture conditions, phenotype, overview. Only specific genomic elements are affected upon loss of Jmjd2 function. Loss of Jmjd2a and Jmjd2c has a drastic effect on ESC proliferation); Mus musculus [Pedersen 2016]
- malfunction (loss of JmjD2A function causes dramatic downregulation of neural crest specifier genes analyzed by multiplex NanoString and in situ hybridization. Cells overexpressing JmjD2A completely lack either H3K9me3 or H3K36me3 marks. Overexpression of JmjD2A in chicken fibroblasts specifically depletes H3K9me3 and H3K36me3. JmjD2A loss of function depletes Sox10 expression and expression of neural crest specifier genes Sox9, FoxD3, and Snail2, but not dorsal neural tube markers. JmjD2A knockdown inhibits demethylation of H3K9me3 on the Sox10 promoter); Gallus gallus [Strobl-Mazzulla 2010b]
- malfunction (loss of enzyme function results in obesity and hyperlipidemia in mice. Loss of enzyme function disrupts beta-adrenergic-stimulated glycerol release and oxygen consumption in brown fat, and decreases fat oxidation and glycerol release in skeletal muscles); Mus musculus [Tateishi 2009]
- malfunction (mutations of the G12-G13 motif abrogate H3K9me3 demethylation by JMJD2A); Homo sapiens [Marmorstein 2009b]
- malfunction (mutations of the residues comprising the methylammonium-binding pocket abrogate demethylation by JMJD2A, with the exception of an S288A substitution, which augments activity, particularly toward H3K9me2); Homo sapiens [Couture 2007]
- malfunction (overexpression of CG15835 results in spreading of HP1 into euchromatin and a strong decrease on the levels of H3K9me3 and H3K36me3, while the levels of H3K4me3 and H3K27me3 are not significantly altered. Demethylase activity of dJMJD2(1)/CG15835 depends on the JmjC domain, as it is abolished by mutations that affect its catalytic activity. The single-point mutation H195A, mutating one of the Fe2+ binding residues, abolishes demethylase activity of dJMJD2(1)/CG15835); Drosophila melanogaster [Lloret-Llinares 2008]
- malfunction (overexpression of the histone lysine demethylase KDM4A is related to the pathology of several human cancers); Homo sapiens [Morera 2016]
- malfunction (siRNA silencing of DELTAN-JMJD2A results in drastic impairment of MHC expression and myotube formation, the Myog promoter is a specific target of DElTAN-JMJD2A. Genome-wide expression profiling and exon-specific siRNA knockdown indicate that, in contrast to the full-length protein, the N-terminal demethylase domain is necessary for myotube formation and muscle-specific gene expression); Homo sapiens [Verrier 2011b]
- malfunction (the kdmA mutant shows a significant increase in H3K36me3 during primary metabolism at the aflR and ipnA locus and some slightly higher levels at the aptA genes, the mutant has reduced levels of sterigmatocystin compared to wild-type. Manipulation of kdmA expression reveals genetic and environmental interactions including lethality under light. Deletion of kdmA causes light lethality and sensitivity to oxidative stress during vegetative growth to chronic oxidative stress); Aspergillus nidulans [Gacek-Matthews 2015]
- malfunction (the percentage loss of H3K9me3 in KDM4A-induced U2OS cells at 1% O2 is relatively consistent with loss of H3K9me3 found in HeLa cells transiently transfected with KDM4A (50% compared with 40%, respectively), indicating a similar effect of hypoxia on KDM4A activity in different cell lines); Homo sapiens [Hancock 2017]
- malfunction siRNA-mediated reduction of expression of JMJD2B in bladder and lung cancer cell lines significantly suppresses the proliferation of cancer cells, and suppressing JMJD2B expression leads to a decreased population of cancer cells in S phase, with a concomitant increase of cells in G1 phase; Homo sapiens [Toyokawa 2011]
- metabolism (KDM4A possesses the potential to act as an oxygen sensor in the context of epigenetic regulation); Homo sapiens [Hancock 2017]
- metabolism (exposure to Co2+ increases gene repression markers (H3K9me3, H3K27me3, H3K36me3, H3K9me2, uH2A and lack of AcH4), as well as gene activation markers (H3K4me3 and uH2B) in both A549 and Beas-2B cells. Cobalt ions increase H3K9me3 and H3K36me3 by inhibiting histone demethylation process in vivo); Homo sapiens [Li 2009]
- metabolism (expression of histone H3 Lys 9 demethylases Jmjd1a (EC 1.14.11.65) and Jmjd2c is positively correlated with the pluripotent state of ES and iPS cells. Jmjd1a and Jmjd2c regulate the global levels of H3K9Me2 and H3K9Me3, respectively); Mus musculus [Loh 2007]
- metabolism (hyperglycemia/hyperinsulinemia induces changes in expression of chromatin modifying genes and their regulation by histone modifications, overview. Crosstalk between these histone modifications under hyperinsulinemic/hyperglycemic conditions: no change in H3K9me1 levels at the coding regions of histone H3K9 demethylase (Jmjd2b) and H3K4 demethylase (Aof1), and decreased H3K4me1 levels at Myst4 and Jmjd2b, and increased H3K4me1 levels at Set and Aof1. Levels of H3K9me1 are only changed at histone acetylase (Myst4) and deacetylase (Set), highlighting the role of this modification in regulating histone acetylation only. The chromatin remodelling genes Myst4, Jmjd2b, Set, and Aof1 show similar pattern of change for H3Ac and H3K4me1 on Myst4, Jmjd2b, Aof1 and Set gene promoter regions under both low glucose and high glucose condition after insulin stimulation); Mus musculus [Gupta 2012]
- metabolism (many JmjC HDMs appear to function in the context of large multimeric complexes that govern their localization, transcriptional functions, and potentially their substrate specificity. In the case of certain JmjC enzymes, these complexes appear to be critical in conferring specificity for nucleosomal substrates); Homo sapiens [Marmorstein 2009b]
- metabolism (the methylation of lysine residues in histones is a main epigenetic modification in the regulation of eukaryotic gene expression. While methylation of histone H3 at the lysine 4 (H3K4) and 36 (H3K36) residues primarily associates with active transcription, methylation of histone H3 at the lysine 9 (H3K9) and 27 (H3K27) residues and histone H4 at lysine 20 (H4K20) associates with gene repression. Histone methylation by histone methyltransferase is antagonized by histone demethylases, which are divided into two classes: amine oxidases (LSD demethylases), and jumonji C (JmjC) domain-containing, iron-dependent dioxygenases (JMJC demethylases). Histone H3K9 demethylase JMJD2B decreases H3K9me3/me2 on the promoter of PPARgamma and C/EBPalpha, which in turn stimulated the expression of PPARgamma and C/EBPalpha. JMJD2B-mediated reduction of H3K9me3 increases H3K4me3 level on PPARgamma and C/EBPalpha); Homo sapiens [Jang 2017]
- metabolism expression levels of JMJD2B and CDK6 were significantly correlated in various types of cell lines; Homo sapiens [Toyokawa 2011]
- physiological function (Derepression of the promoter of the gene encoding the myogenic factor myogenin (Myog) is key for initiation of muscle differentiation, mechanism of H3K9 demethylation at the Myog promoter, overview. Genome-wide expression profiling and exon-specific siRNA knockdown indicate that, in contrast to the full-length protein, N-terminal demethylase domainis necessary for myotube formation and muscle-specific gene expression. promotes MyoD-induced conversion of NIH3T3 cells into muscle cells. ChIP-on-chip analysis indicates that DN-JMJD2A binds to genes mainly involved in transcriptional control and that this binding is linked to gene activation. DN-JMJD2A is recruited to the Myog promoter at the onset of differentiation. This binding is essential to promote the demethylation of H3K9me2 and H3K9me3); Homo sapiens [Verrier 2011a]
- physiological function (H3K9me3 demethylase KDM4A/JMJD2A is able to increase accessibility and alter the replication timing at specific heterochromatic regions. KDM4A overexpression promotes copy gain of 1q12, 1q21, and Xq13.1 in cancer cells and results in site-specific copy gain of regions amplified in human tumors. These copy gains are not stably inherited but are generated transiently in each subsequent S phase and cleared by late G2. KDM4A is the only KDM4 family member that generated the gains in a catalytically dependent manner, copy gains are antagonized by coexpression of Suv39h1/KMT1A or HP1gamma, and promoted by H3K9 or H3K36 methylation interference. KDM4A associates with replication machinery and promotes rereplication of 1q12. KDM4A overexpression promotes chromatin state changes and recruitment of replication machinery. KDM4A-dependent 1q12h copy gain requires catalytic activity and Tudor domains, the KDM4A catalytic domain alone is insufficient to generate 1q12h gain); Homo sapiens [Black 2013]
- physiological function (HP1 is known to recognize H3K9me3/me2, a modification that is specifically enriched at heterochromatin); Drosophila melanogaster [Lloret-Llinares 2008]
- physiological function (JMJD2A accelerates malignant progression of liver cancer cells in vitro and in vivo. Mechanistically, JMJD2A promotes the expression and mature of pre-miR372 epigenetically. Notably, miR372 blocks the editing of 13th exon-introns-14th exon and forms a novel transcript (JMJD2ADELTA) of JMJD2A. Enzyme JMJD2A is overexpressed in cancer and inhibits repair of DNA damage by reducing homologous recombination repair. Histone H3K36 trimethylation (H3K36me3) is associated with carcinogenesis. Histone H3 demethylase JMJD2A promotes growth of liver cancer cells, via Pim1-ppRB1-CDK2-CycinE-C-myc pathway, through upregulating miR372, JMJD2A enhances miR372 expression epigenetically, mechanism, overview. In particular, JMJD2A inhibits P21 (WAF1/Cip1) expression by decreasing H3K9me3 dependent on JMJD2ADELTA. JMJD2A enhances Pim1 transcription by suppressing P21(WAF1/Cip1) involving altered histone H3 lysine 9 methylation. Furthermore, through increasing the expression of Pim1, JMJD2A facilitates the interaction among pRB, CDK2 and CyclinE which prompts the transcription and translation of oncogenic C-myc. JMJD2A may trigger the demethylation of Pim1); Homo sapiens [An 2017]
- physiological function (JMJD2A displays higher expression in glioma tissues than that in normal brain tissues and lower levels of H3K9me3/H3K36me3are found in glioma tissues. Knockdown of JMJD2A expression attenuates the growth and colony formation in glioma cell lines U251, T98G, and U87MG, whereas JMJD2A overexpression results in opposing effects. JMJD2A knockdown reduces the growth of glioma T98G cells in vivo. JMJD2A activates the Akt-mTOR pathway and promotes protein synthesis in glioma cells via promoting phosphoinositide-dependent kinase-1 expression); Homo sapiens [Li 2020]
- physiological function (JMJD2A is implicated in transcriptional silencing and is associated with the retinoblastoma protein, class I HDACs, and the nuclear corepressor N-CoR. JMJD2A and its paralogue JMJD2D associate with the androgen receptor (AR) to upregulate the expression of AR-dependent genes. The transcriptional functions of JMJD2 enzymes appear to be context-dependent); Homo sapiens [Marmorstein 2009b]
- physiological function (JMJD2B is able to demethylate H3K9me3 at pericentric heterochromatin in mammalian cells. Histone demethylase JMJD2B coordinates H3K4/H3K9 methylation and promotes hormonally responsive breast carcinogenesis. JMJD2B promotes cell proliferation in vitro and tumorigenesis in vivo. The JMJD2B/MLL2 complex colocalizes with estrogen receptor alpha and is required for estrogen receptor alpha-regulated transcription. H3K9 demethylation and H3K4 methylation are coordinated in estrogen receptor alpha-activated transcription such that H3K9 demethylation is a prerequisite for H3K4 methylation. JMJD2B itself is an estrogen receptor alpha target gene, and forms a feed-forward regulatory loop in regulation of the hormone response, analysis of the in vivo interaction between JMJD2B and the MLL2 complex, overview); Homo sapiens [Shi 2011]
- physiological function (JMJD2B regulates multiple biological processes including the cell cycle. The histone demethylase JMJD2B is regulated by both estrogen receptor alpha and HIF-1alpha, drives breast cancer cell proliferation in normoxia and hypoxia, and epigenetically regulates the expression of cell cycle genes such as CCND1, CCNA1, and WEE1. Histone demethylase function of JMJD2B in hypoxia, overview); Homo sapiens [Yang 2010]
- physiological function (JMJD2b histone demethylase antagonizes H3K9me3 in the pericentromeric heterochromatin); Mus musculus [Bartova 2011]
- physiological function (JmjD2A is specific for H3K9me3 and H3K36me3 substrates in fibroblasts. H3K9me3 and H3K36me3 occupancy regulates neural crest specifier expression in vivo. Dynamic changes in both JmjD2A and H3K9me3 occupancy of the Sox10 promoter between stages 8 and 9); Gallus gallus [Strobl-Mazzulla 2010a]
- physiological function (Jmjd2a and Jmjd2c both localize to H3K4me3-positive promoters, where they have widespread and redundant roles in preventing accumulation of H3K9me3 and H3K36me3. Jmjd2 catalytic activity is required for embryonic stem cell (ESC) maintenance. Jmjd2a and Jmjd2c are essential for early embryonic development. Recruitment of the Jmjd2 H3K9/H3K36 demethylases to H3K4me3-marked nucleosomes. Jmjd2a and Jmjd2c redundantly regulate histone methylation levels); Mus musculus [Pedersen 2016]
- physiological function (Jmjd2b, histone-3 lysine-9 di-/tri-methyl (H3K9me2/3) demethylase, is functional following lipopolysaccharide (LPS) treatment and is crucial in multiple signaling pathways and biological processes. Jmjd2b specifically targets the trimethylated lysine 9 of histone H3 (H3K9) for demethylation at pericentric heterochromatin and euchromatin. Jmjd2b plays a role in LPS-mediated inflammation, whith an epigenetic regulation in NE-4C cells. Effect of LPS on cell viability and NO production in NE-4C cells, overview); Mus musculus [Das 2013]
- physiological function (Jmjd2c acts as a positive regulator for Nanog, which encodes for a key transcription factor for self-renewal in ES cells. Jmjd2c is required to reverse the H3K9Me3 marks at the Nanog promoter region and consequently prevents transcriptional repressors HP1 and KAP1 from binding. Jmjd2c regulates expression of Nanog through demethylation of H3K9Me3, overview. The ES cell transcription circuitry is connected to chromatin modulation through H3K9 demethylation in pluripotent cells); Mus musculus [Loh 2007]
- physiological function (KDM4 activity is required for hematopoietic stem cell (HSC) maintenance in vivo. The combined knockout of Kdm4a, Kdm4b, and Kdm4c leads to reduction of myeloid and lymphoid cells. In conditional KDM4A/B/C triple-knockout mice, the knockout leads to accumulation of H3K9me3 on transcription start sites and the corresponding downregulation of expression of several genes in HSCs. Genes Taf1b and Nom1, are essential for the maintenance of hematopoietic cells); Mus musculus [Agger 2019]
- physiological function (KDM4A is a epigenetic regulator of osteoblast and adipocyte differentiation. KDM4A expression is upregulated during osteogenesis and adipogenesis of primary marrow stromal cells and stromal ST2 line. Overexpression of wild-type KDM4A promotes adipogenic differentiation and blocks osteogenic differentiation of the progenitor cells. Depletion or inactivation of KDM4A in undifferentiated progenitor cells inhibits the formation of adipocytes and promotes the differentiation of osteoblasts. Overexpression of KDM4A upregulates the expression of secreted frizzled-related protein Sfrp4 and CCAAT/enhancer-binding protein C/ebpalpha. KDM4A directly binds the promoters of Sfrp4 and C/ebpalpha, removes the histone methylation mark H3K9me3, and reduces DNA methylation levels of CpG in promoter regions of C/ebpalpha and Sfrp4. Overexpression of KDM4A inactivates canonical Wnt signaling); Mus musculus [Qi 2020]
- physiological function (KDM4A-D histone demethylases selectively demethylates H3K9 and H3K36 and is implicated in key cellular processes including DNA damage response, transcription, cell cycle regulation, cellular differentiation, senescence, and carcinogenesis); Homo sapiens [Ipenberg 2013]
- physiological function (KDM4C acts as an oncogene that is amplifiedin esophageal cancer cell line, KYSE-150. Role of the KDM4C in the maintenance of tumor-initiating cells (TICs) in esophageal squamous cell carcinoma (ESCC). The cytoplasmic and nuclear KDM4C staining increased with adverse pathologic phenotypes and poor patient survival. KDM4C blockade selectively decreases the ESCC ALDHbri+ TICs population in vitro and specifically targets the TICs in ALDHbri+-derived xenograft, retarding engraftment. Subsequent studies of the KDM4C functional network identified a subset of pluripotency-associated genes (PAGs) and aldehyde dehydrogenase family members to be preferentially downregulated in KDM4C-inhibited ALDHbri+ TICs. KDM4C maintains permissive histone modifications with a low level of H3K9 methylation at the promoters of several PAGs); Homo sapiens [Yuan 2016]
- physiological function (KdmA, a histone H3 demethylase with bipartite function, differentially regulates primary and secondary metabolism in Aspergillus nidulans. KdmA displays locus-specific histone H3 lysine demethylation activity); Aspergillus nidulans [Gacek-Matthews 2015]

Enzyme: EC 1.14.11.66: [histone H3]-trimethyl-L-lysine9 demethylase.

References:
[Yang 2010] Yang, J.; Jubb, A.M.; Pike, L.; Buffa, F.M.; Turley, H.; Baban, D.; Leek, R.; Gatter, K.C.; Ragoussis, J.; Harris, A.L. The histone demethylase JMJD2B is regulated by estrogen receptor alpha and hypoxia, and is a key mediator of estrogen induced growth (2010), Cancer Res., 70, 6456-6466.
[Strobl-Mazzulla 2010a] Strobl-Mazzulla, P.H.; Sauka-Spengler, T.; Bronner-Fraser, M. Histone demethylase JmjD2A regulates neural crest specification (2010), Dev. Cell, 19, 460-468.
[Bartova 2011] Bartova, E.; Stixova, L.; Galiova, G.; Harni?arova Horakova, A.; Legartova, S.; Kozubek, S. Mutant genetic background affects the functional rearrangement and kinetic properties of JMJD2b histone demethylase (2011), J. Mol. Biol., 405, 679-695.
[Toyokawa 2011] Toyokawa, G.; Cho, H.; Iwai, Y.; Yoshimatsu, M.; Takawa, M.; Hayami, S.; Maejima, K.; Shimizu, N.; Tanaka, H.; Tsunoda, T.; Field, H.; Kelly, J.; Neal, D.; Ponder, B.; Maehara, Y.; Nakamura, Y.; Hamamoto, R. The histone demethylase JMJD2B plays an essential role in human carcinogenesis through positive regulation of cyclin-dependent kinase 6 (2011), Cancer Prev. Res. (Phila), 4, 2051-2061.
[Ipenberg 2013] Ipenberg, I.; Guttmann-Raviv, N.; Khoury, H.P.; Kupershmit, I.; Ayoub, N. Heat shock protein 90 (Hsp90) selectively regulates the stability of KDM4B/JMJD2B histone demethylase (2013), J. Biol. Chem., 288, 14681-14687.
[Verrier 2011a] Verrier, L.; Escaffit, F.; Chailleux, C.; Trouche, D.; Vandromme, M. A new isoform of the histone demethylase JMJD2A/KDM4A is required for skeletal muscle differentiation (2011), PLoS Genet., 7, e1001390.
[Shi 2011] Shi, L.; Sun, L.; Li, Q.; Liang, J.; Yu, W.; Yi, X.; Yang, X.; Li, Y.; Han, X.; Zhang, Y.; Xuan, C.; Yao, Z.; Shang, Y. Histone demethylase JMJD2B coordinates H3K4/H3K9 methylation and promotes hormonally responsive breast carcinogenesis (2011), Proc. Natl. Acad. Sci. USA, 108, 7541-7546.
[Hancock 2017] Hancock, R.L.; Masson, N.; Dunne, K.; Flashman, E.; Kawamura, A. The activity of JmjC histone lysine demethylase KDM4A is highly sensitive to oxygen concentrations (2017), ACS Chem. Biol., 12, 1011-1019 .
[Morera 2016] Morera, L.; Roatsch, M.; Fuerst, M.C.; Hoffmann, I.; Senger, J.; Hau, M.; Franz, H.; Schuele, R.; Heinrich, M.R.; Jung, M. 4-biphenylalanine- and 3-phenyltyrosine-derived hydroxamic acids as inhibitors of the JumonjiC-domain-containing histone demethylase KDM4A (2016), ChemMedChem, 11, 2063-2083 .
[Pedersen 2016] Pedersen, M.T.; Kooistra, S.M.; Radzisheuskaya, A.; Laugesen, A.; Johansen, J.V.; Hayward, D.G.; Nilsson, J.; Agger, K.; Helin, K. Continual removal of H3K9 promoter methylation by Jmjd2 demethylases is vital for ESC self-renewal and early development (2016), EMBO J., 35, 1550-1564 .
[Liu 2015] Liu, Z.; Chen, X.; Zhou, S.; Liao, L.; Jiang, R.; Xu, J. The histone H3K9 demethylase Kdm3b is required for somatic growth and female reproductive function (2015), Int. J. Biol. Sci., 11, 494-507 .
[Gacek-Matthews 2015] Gacek-Matthews, A.; Noble, L.M.; Gruber, C.; Berger, H.; Sulyok, M.; Marcos, A.T.; Strauss, J.; Andrianopoulos, A. KdmA, a histone H3 demethylase with bipartite function, differentially regulates primary and secondary metabolism in Aspergillus nidulans (2015), Mol. Microbiol., 96, 839-860 .
[Yuan 2016] Yuan, X.; Kong, J.; Ma, Z.; Li, N.; Jia, R.; Liu, Y.; Zhou, F.; Zhan, Q.; Liu, G.; Gao, S. KDM4C, a H3K9me3 histone demethylase, is involved in the maintenance of human ESCC-initiating cells by epigenetically enhancing SOX2 expression (2016), Neoplasia, 18, 594-609 .
[Kupershmit 2014] Kupershmit, I.; Khoury-Haddad, H.; Awwad, S.W.; Guttmann-Raviv, N.; Ayoub, N. KDM4C (GASC1) lysine demethylase is associated with mitotic chromatin and regulates chromosome segregation during mitosis (2014), Nucleic Acids Res., 42, 6168-6182 .
[An 2017] An, J.; Xu, J.; Li, J.; Jia, S.; Li, X.; Lu, Y.; Yang, Y.; Lin, Z.; Xin, X.; Wu, M.; Zheng, Q.; Pu, H.; Gui, X.; Li, T.; Lu, D. HistoneH3 demethylase JMJD2A promotes growth of liver cancer cells through up-regulating miR372 (2017), Oncotarget, 8, 49093-49109 .
[Jang 2017] Jang, M.K.; Kim, J.H.; Jung, M.H. Histone H3K9 demethylase JMJD2B activates adipogenesis by regulating H3K9 methylation on PPARgamma and C/EBPalpha during adipogenesis (2017), PLoS ONE, 12, e0168185 .
[Li 2011] Li, W.; Zhao, L.; Zang, W.; Liu, Z.; Chen, L.; Liu, T.; Xu, D.; Jia, J. Histone demethylase JMJD2B is required for tumor cell proliferation and survival and is overexpressed in gastric cancer (2011), Biochem. Biophys. Res. Commun., 416, 372-378 .
[Marmorstein 2009b] Marmorstein, R.; Trievel, R.C. Histone modifying enzymes structures, mechanisms, and specificities (2009), Biochim. Biophys. Acta, 1789, 58-68 .
[Gupta 2012] Gupta, J.; Kumar, S.; Li, J.; Krishna Murthy Karuturi, R.; Tikoo, K. Histone H3 lysine 4 monomethylation (H3K4me1) and H3 lysine 9 monomethylation (H3K9me1) distribution and their association in regulating gene expression under hyperglycaemic/hyperinsulinemic conditions in 3T3 cells (2012), Biochimie, 94, 2656-2664 .
[Iwamori 2011] Iwamori, N.; Zhao, M.; Meistrich, M.L.; Matzuk, M.M. The testis-enriched histone demethylase, KDM4D, regulates methylation of histone H3 lysine 9 during spermatogenesis in the mouse but is dispensable for fertility (2011), Biol. Reprod., 84, 1225-1234 .
[Li 2009] Li, Q.; Ke, Q.; Costa, M. Alterations of histone modifications by cobalt compounds (2009), Carcinogenesis, 30, 1243-1251 .
[Black 2013] Black, J.C.; Manning, A.L.; Van Rechem, C.; Kim, J.; Ladd, B.; Cho, J.; Pineda, C.M.; Murphy, N.; Daniels, D.L.; Montagna, C.; Lewis, P.W.; Glass, K.; Allis, C.D.; Dyson, N.J.; Getz, G.; Whetstine, J.R. KDM4A lysine demethylase induces site-specific copy gain and rereplication of regions amplified in tumors (2013), Cell, 154, 541-555 .
[Strobl-Mazzulla 2010b] Strobl-Mazzulla, P.H.; Sauka-Spengler, T.; Bronner-Fraser, M. Histone demethylase JmjD2A regulates neural crest specification (2010), Dev. Cell, 19, 460-468 .
[Lorbeck 2009] Lorbeck, M.T.; Singh, N.; Zervos, A.; Dhatta, M.; Lapchenko, M.; Yang, C.; Elefant, F. The histone demethylase Dmel\Kdm4A controls genes required for life span and male-specific sex determination in Drosophila (2009), Gene, 450, 8-17 .
[Loh 2007] Loh, Y.; Zhang, W.; Chen, X.; George, J.; Ng, H. Jmjd1a and Jmjd2c histone H3 Lys 9 demethylases regulate self-renewal in embryonic stem cells (2007), Genes Dev., 21, 2545-2557 .
[Hillringhaus 2011b] Hillringhaus, L.; Yue, W.W.; Rose, N.R.; Ng, S.S.; Gileadi, C.; Loenarz, C.; Bello, S.H.; Bray, J.E.; Schofield, C.J.; Oppermann, U. Structural and evolutionary basis for the dual substrate selectivity of human KDM4 histone demethylase family (2011), J. Biol. Chem., 286, 41616-41625 .
[Couture 2007] Couture, J.; Collazo, E.; Ortiz-Tello, P.A.; Brunzelle, J.S.; Trievel, R.C. Specificity and mechanism of JMJD2A, a trimethyllysine-specific histone demethylase (2007), Nat. Struct. Mol. Biol., 14, 689-695 .
[Tateishi 2009] Tateishi, K.; Okada, Y.; Kallin, E.; Zhang, Y. Role of Jhdm2a in regulating metabolic gene expression and obesity resistance (2009), Nature, 458, 757-761 .
[Das 2013] Das, N.D.; Choi, M.R.; Jung, K.H.; Park, J.H.; Lee, H.T.; Das, A.; Kim, S.H.; Chai, Y.G. Functional analysis of histone demethylase Jmjd2b on lipopolysaccharide-treated murine neural stem cells (NSCs) (2013), Neurotox. Res., 23, 154-165 .
[Lloret-Llinares 2008] Lloret-Llinares, M.; Carre, C.; Vaquero, A.; de Olano, N.; Azorin, F. Characterization of Drosophila melanogaster JmjC+N histone demethylases (2008), Nucleic Acids Res., 36, 2852-2863 .
[Verrier 2011b] Verrier, L.; Escaffit, F.; Chailleux, C.; Trouche, D.; Vandromme, M. A new isoform of the histone demethylase JMJD2A/KDM4A is required for skeletal muscle differentiation (2011), PLoS Genet., 7, e1001390 .
[Sudo 2016] Sudo, G.; Kagawa, T.; Kokubu, Y.; Inazawa, J.; Taga, T. Increase in GFAP-positive astrocytes in histone demethylase GASC1/KDM4C/JMJD2C hypomorphic mutant mice (2016), Genes Cells, 21, 218-225 .
[Kim 2012] Kim, T.D.; Oh, S.; Shin, S.; Janknecht, R. Regulation of tumor suppressor p53 and HCT116 cell physiology by histone demethylase JMJD2D/KDM4D (2012), PLoS ONE, 7, e34618 .
[Tsurumi 2013] Tsurumi, A.; Dutta, P.; Dutta, P.; Shang, R.; Yan, S.J.; Sheng, R.; Li, W.X. Drosophila Kdm4 demethylases in histone H3 lysine 9 demethylation and ecdysteroid signaling (2013), Sci. Rep., 3, 2894 .
[Agger 2019] Agger, K.; Nishimura, K.; Miyagi, S.; Messling, J.E.; Rasmussen, K.D.; Helin, K. The KDM4/JMJD2 histone demethylases are required for hematopoietic stem cell maintenance (2019), Blood, 134, 1154-1158 .
[Li 2020] Li, M.; Cheng, J.; Ma, Y.; Guo, H.; Shu, H.; Huang, H.; Kuang, Y.; Yang, T. The histone demethylase JMJD2A promotes glioma cell growth via targeting Akt-mTOR signaling (2020), Cancer Cell Int., 20, 101 .
[Qi 2020] Qi, Q.; Wang, Y.; Wang, X.; Yang, J.; Xie, Y.; Zhou, J.; Li, X.; Wang, B. Histone demethylase KDM4A regulates adipogenic and osteogenic differentiation via epigenetic regulation of C/EBPalpha and canonical Wnt signaling (2020), Cell. Mol. Life Sci., 77, 2407-2421 .